LPS lipid A biosynthesis in Lawsonia intracellularis (strain PHE/MN1-00)

Class: Bacterial outer membrane biogenesis

Member: Bifunctional protein GlmU, gene glmU (LI0801), UniProt Q1MQ72, EC 2.7.7.23, 2.3.1.157
  alpha-D-glucosamine 1-phosphate + acetyl-CoA = N-acetyl-alpha-D-glucosamine 1-phosphate + CoA + H(+) [RHEA:13725]
  N-acetyl-alpha-D-glucosamine 1-phosphate + UTP + H(+) = UDP-N-acetyl-alpha-D-glucosamine + diphosphate [RHEA:13509]
  Cofactors: Mg(2+)
  Location: Cytoplasm
  Function: Catalyzes the last two sequential reactions in the de novo biosynthetic pathway for UDP-N-acetylglucosamine (UDP-GlcNAc). The C-terminal domain catalyzes the transfer of acetyl group from acetyl coenzyme A to glucosamine-1-phosphate (GlcN-1-P) to produce N-acetylglucosamine-1-phosphate (GlcNAc-1-P), which is converted into UDP-GlcNAc by the transfer of uridine 5-monophosphate (from uridine 5-triphosphate), a reaction catalyzed by the N-terminal domain.
  Evidence for the pathway: by sequence model
Member: UDP-3-O-acylglucosamine N-acyltransferase, gene lpxD (LI1021), UniProt Q1MPK2, EC 2.3.1.191
  a UDP-3-O-[(3R)-3-hydroxyacyl]-alpha-D-glucosamine + a (3R)-hydroxyacyl-[ACP] = a UDP-2-N,3-O-bis[(3R)-3-hydroxyacyl]-alpha-D-glucosamine + holo-[ACP] + H(+) [RHEA:53836]
  Function: Catalyzes the N-acylation of UDP-3-O-acylglucosamine using 3-hydroxyacyl-ACP as the acyl donor. Is involved in the biosynthesis of lipid A, a phosphorylated glycolipid that anchors the lipopolysaccharide to the outer membrane of the cell.
  Evidence for the pathway: by sequence model
